# Deutetrabenazine (USAN/INN)
KEGG drug D10701
Also called: Austedo (TN)

## Properties
  Formula: C19H27NO3
  Exact mass: 323.2368
  Mol weight: 317.42

## Efficacy
  Neuroleptic, Vesicular monoamine transporter inhibitor

## Diseases
  Huntington's disease

## Targets
  SLC18A2 (VMAT2)

## Pathways of the targets
  Synaptic vesicle cycle (hsa04721)
  Serotonergic synapse (hsa04726)
  Dopaminergic synapse (hsa04728)

## Classification
  Anatomical Therapeutic Chemical (ATC) classification > N NERVOUS SYSTEM > N07 OTHER NERVOUS SYSTEM DRUGS > N07X OTHER NERVOUS SYSTEM DRUGS > N07XX Other nervous system drugs > N07XX16 Deutetrabenazine
  USP drug classification > Central Nervous System Agents > Central Nervous System, Other > Deutetrabenazine
  Target-based classification of drugs > Transporters > Solute carrier family > SLC18 > SLC18A2 (VMAT2)
  New drug approvals in the USA [br08319.html] > New molecular entities and new therapeutic biological products
  New drug approvals in the USA, Europe and Japan [br08328.html] > Approval dates by FDA, EMA and PMDA
  Pharmacogenomic biomarkers [br08341.html] > Polymorphisms and mutations affecting drug response

## Comment
  Treatment of chorea associated with Huntington disease
  ATC code: N07XX16
  Product: D10701<US>

## Cross-references
  CAS: 1392826-25-3
  PubChem: 254741662
